9(S)-HPOD (cpd10524) in ModelSEED biochemistry

formula C18H31O4, charge -1, mass 311.0; SMILES CCCCC/C=C\C=C\[C@H](CCCCCCCC(=O)[O-])OO; InChIKey JGUNZIWGNMQSBM-UINYOVNOSA-M

Synonyms: (10E,12Z)-(9S)-9-Hydroperoxyoctadeca-10,12-dienoic acid; (10E,12Z)-(9S)-9-hydroperoxyoctadeca-10,12-dienoate; (9S)-HPOD; (9S)-HPODE; (9S)-hydroperoxy-(10E,12Z)-octadecadienoate; (9S,10E,12Z)-9-Hydroperoxy-10,12-octadecadienoate; (9S,10E,12Z)-9-hydroperoxy-10,12-octadecadienoate; (9S,10E,12Z)-9-hydroperoxyoctadeca-10,12-dienoate

KEGG C14827; MetaCyc CPD-8677; ChEBI 60955

Formed in:
- O2 + Linoleate => 9(S)-HPOD (rxn04863, EC 1.13.11.58)
- (9Z,12Z)-(11S)-11-Hydroperoxyoctadeca-9,12-dienoate <=> 9(S)-HPOD (rxn53113)
- (13R)-hydroperoxy-(9Z,11E)-octadecadienoate <=> 9(S)-HPOD (rxn53114)
- H2O + 9(S)-HODE => 2 GSH + 9(S)-HPOD (rxn57141)
Consumed in:
- 9(S)-HPOD => H2O + Colneleate (rxn16545, EC 4.2.1.121)
- 9(S)-HPOD => H2O + 9,10-EOD (rxn24961)
- 9(S)-HPOD => 9-Oxononanoic acid + (3Z)-nonenal (rxn24963)
- 9(S)-HPOD => 9-Oxononanoic acid + (E)-2-nonen-1-al (rxn43250)
- H2O + 9(S)-HPOD => 9(S),10(S),13(S)-TriHOME (rxn59937)